microRNA: hsa-miR-4777-5p
Species: Mus musculus
Database: miRTarBase
Content: experimentally tested microRNA to target interactions; genes are those of the organism named

Weak evidence from HITS-CLIP聽, PMID 24038734 (1):
Tnfrsf10b
